PLB1
Organism: Homo sapiens
Protein name: Phospholipase B1, membrane-associated

Ligands in cell-cell communication lists:
- IGDCC4 (Immunoglobulin superfamily DCC subclass member 4): listed by Cellinker (via LIANA)